Organism: Bordetella bronchiseptica (strain ATCC BAA-588 / NCTC 13252 / RB50) (Alcaligenes bronchisepticus)

Member: Fructose-1,6-bisphosphatase class 1, gene fbp (BB1929), UniProt Q7WL20, EC 3.1.3.11
  beta-D-fructose 1,6-bisphosphate + H2O = beta-D-fructose 6-phosphate + phosphate [RHEA:11064]
  Cofactors: Mg(2+)
  Location: Cytoplasm
  Evidence for the pathway: by sequence model
Member: Phosphoenolpyruvate carboxykinase [GTP], gene pckG (BB2434), UniProt Q7WJQ9, EC 4.1.1.32
  oxaloacetate + GTP = phosphoenolpyruvate + GDP + CO2 [RHEA:10388]
  Cofactors: Mn(2+)
  Location: Cytoplasm
  Function: Catalyzes the conversion of oxaloacetate (OAA) to phosphoenolpyruvate (PEP), the rate-limiting step in the metabolic pathway that produces glucose from lactate and other precursors derived from the citric acid cycle.
  Evidence for the pathway: by sequence model
Member: Glucose-6-phosphate isomerase, gene pgi (BB0884), UniProt Q7WP01, EC 5.3.1.9
  alpha-D-glucose 6-phosphate = beta-D-fructose 6-phosphate [RHEA:11816]
  Location: Cytoplasm
  Function: Catalyzes the reversible isomerization of glucose-6-phosphate to fructose-6-phosphate.
  Evidence for the pathway: by sequence model
Member: Triosephosphate isomerase, gene tpiA (BB3876), UniProt Q7WCQ5, EC 5.3.1.1
  D-glyceraldehyde 3-phosphate = dihydroxyacetone phosphate [RHEA:18585]
  Location: Cytoplasm
  Evidence for the pathway: by sequence model

Pathway: gluconeogenesis (carbohydrate biosynthesis) in Bordetella bronchiseptica (strain ATCC BAA-588 / NCTC 13252 / RB50) (Alcaligenes bronchisepticus).
